# ExuR regulon

Organism: Escherichia coli str. K-12 substr. MG1655
Source: RegPrecise 3
Regulator type: Transcription factor
Regulation mode: repressor
Size: 5 genes in 4 operons
Method: comparative genomics reconstruction; positions are relative to the first gene's start codon

Regulated operons:
Operon exuR
  Site: AAAGTGGTATAACAAATAT at -47 (score 6)
  exuR (b3094): D-galacturonate transcriptional repressor, GntR family
Operon uxaC-uxaA
  Site: AAATTGGTGTGATAACTTT at -71 (score 6.2)
  uxaC (b3092): Uronate isomerase (EC 5.3.1.12)
  uxaA (b3091): Altronate hydrolase (EC 4.2.1.7)
Operon exuT
  Site: AAAGTTGTATGACAAGTTA at -129 (score 6.2)
  exuT (b3093): Hexuronate transporter
Operon uxaB
  Site: CAGGTTGTATGACTAATCA at -33 (score 4.3)
  uxaB (b1521): Altronate oxidoreductase (EC 1.1.1.58)

Biological process: Galacturonate utilization
Effector: Galacturonate
Regulator family: GntR/Others
Regulator locus tag: b3094
Regulog: ExuR - Enterobacteriales
